RHEA:22292: 3,5-dihydroxybiphenyl synthase

Enzyme classification: EC 2.3.1.177, 3,5-dihydroxybiphenyl synthase
Equation: benzoyl-CoA + 3 malonyl-CoA + 3 H(+) = biphenyl-3,5-diol + 4 CO2 + 4 CoA
Left side:
- benzoyl-CoA [benzoyl-CoA(4−)]: CHEBI:57369; formula C28H36N7O17P3S, charge -4; SMILES CC(C)(COP(=O)([O-])OP(=O)([O-])OC[C@H]1O[C@@H](n2cnc3c(N)ncnc32)[C@H](O)[C@@H]1OP(=O)([O-])[O-])[C@@H](O)C(=O)NCCC(=O)NCCSC(=O)c1ccccc1
- 3 x malonyl-CoA [malonyl-CoA(5−)]: CHEBI:57384; formula C24H33N7O19P3S, charge -5; SMILES CC(C)(COP(=O)([O-])OP(=O)([O-])OC[C@H]1O[C@@H](n2cnc3c(N)ncnc32)[C@H](O)[C@@H]1OP(=O)([O-])[O-])[C@@H](O)C(=O)NCCC(=O)NCCSC(=O)CC(=O)[O-]
- 3 x H(+) [hydron]: CHEBI:15378; formula H, charge 1; SMILES [H+]
Right side:
- biphenyl-3,5-diol [3,5-dihydroxybiphenyl]: CHEBI:52069; formula C12H10O2, charge 0; SMILES Oc1cc(O)cc(-c2ccccc2)c1
- 4 x CO2 [carbon dioxide]: CHEBI:16526; formula CO2, charge 0; SMILES O=C=O
- 4 x CoA [coenzyme A(4−)]: CHEBI:57287; formula C21H32N7O16P3S, charge -4; SMILES CC(C)(COP(=O)([O-])OP(=O)([O-])OC[C@H]1O[C@@H](n2cnc3c(N)ncnc32)[C@H](O)[C@@H]1OP(=O)([O-])[O-])[C@@H](O)C(=O)NCCC(=O)NCCS
Reaction SMILES (left to right): CC(C)(COP(=O)([O-])OP(=O)([O-])OC[C@H]1O[C@@H](N2C=NC3=C2N=CN=C3N)[C@H](O)[C@@H]1OP(=O)([O-])[O-])[C@@H](O)C(=O)NCCC(=O)NCCSC(=O)C1=CC=CC=C1.CC(C)(COP(=O)([O-])OP(=O)([O-])OC[C@H]1O[C@@H](N2C=NC3=C2N=CN=C3N)[C@H](O)[C@@H]1OP(=O)([O-])[O-])[C@@H](O)C(=O)NCCC(=O)NCCSC(=O)CC(=O)[O-].CC(C)(COP(=O)([O-])OP(=O)([O-])OC[C@H]1O[C@@H](N2C=NC3=C2N=CN=C3N)[C@H](O)[C@@H]1OP(=O)([O-])[O-])[C@@H](O)C(=O)NCCC(=O)NCCSC(=O)CC(=O)[O-].CC(C)(COP(=O)([O-])OP(=O)([O-])OC[C@H]1O[C@@H](N2C=NC3=C2N=CN=C3N)[C@H](O)[C@@H]1OP(=O)([O-])[O-])[C@@H](O)C(=O)NCCC(=O)NCCSC(=O)CC(=O)[O-].[H+].[H+].[H+]>>OC1=CC(O)=CC(C2=CC=CC=C2)=C1.O=C=O.O=C=O.O=C=O.O=C=O.CC(C)(COP(=O)([O-])OP(=O)([O-])OC[C@H]1O[C@@H](N2C=NC3=C2N=CN=C3N)[C@H](O)[C@@H]1OP(=O)([O-])[O-])[C@@H](O)C(=O)NCCC(=O)NCCS.CC(C)(COP(=O)([O-])OP(=O)([O-])OC[C@H]1O[C@@H](N2C=NC3=C2N=CN=C3N)[C@H](O)[C@@H]1OP(=O)([O-])[O-])[C@@H](O)C(=O)NCCC(=O)NCCS.CC(C)(COP(=O)([O-])OP(=O)([O-])OC[C@H]1O[C@@H](N2C=NC3=C2N=CN=C3N)[C@H](O)[C@@H]1OP(=O)([O-])[O-])[C@@H](O)C(=O)NCCC(=O)NCCS.CC(C)(COP(=O)([O-])OP(=O)([O-])OC[C@H]1O[C@@H](N2C=NC3=C2N=CN=C3N)[C@H](O)[C@@H]1OP(=O)([O-])[O-])[C@@H](O)C(=O)NCCC(=O)NCCS
Status: approved, chemically balanced.
Gene Ontology function: GO:0033815 biphenyl synthase activity
Cross-references: MetaCyc 2.3.1.177-RXN; KEGG R09621

Enzymes curated in Swiss-Prot (1 proteins, 1 organisms):
- Sorbus aucuparia (European mountain ash) (Rowan): BIS1, 3,5-dihydroxybiphenyl synthase (Q27Z07; experimental; PMID:14595561, PMID:17109150)

Literature: PMID:17109150, PMID:14595561
